Gluconeogenesis in Escherichia coli O127:H6 (strain E2348/69 / EPEC)

Class: Carbohydrate biosynthesis

Member: Phosphoenolpyruvate carboxykinase (ATP), gene pckA (E2348C_3647), UniProt B7UKA7, EC 4.1.1.49
  oxaloacetate + ATP = phosphoenolpyruvate + ADP + CO2 [RHEA:18617]
  Cofactors: Mn(2+)
  Location: Cytoplasm
  Function: Involved in the gluconeogenesis. Catalyzes the conversion of oxaloacetate (OAA) to phosphoenolpyruvate (PEP) through direct phosphoryl transfer between the nucleoside triphosphate and OAA.
  Evidence for the pathway: by sequence model
Member: Glucose-6-phosphate isomerase, gene pgi (E2348C_4340), UniProt B7UPI6, EC 5.3.1.9
  alpha-D-glucose 6-phosphate = beta-D-fructose 6-phosphate [RHEA:11816]
  Location: Cytoplasm
  Function: Catalyzes the reversible isomerization of glucose-6-phosphate to fructose-6-phosphate.
  Evidence for the pathway: by sequence model
